Organism: Bos taurus
Type: enzyme
General function: Energy production and conversion

Associated metabolites:
Zinc

Protein: ADH4 protein (gene ADH4, UniProt A6QPF3, BMDBP02368)